1,6-anhydro-N-acetylmuramate degradation in Neisseria meningitidis serogroup A / serotype 4A (strain DSM 15465 / Z2491)

Class: Amino-sugar metabolism

Member: Anhydro-N-acetylmuramic acid kinase, gene anmK (NMA2111), UniProt Q9JSW1, EC 2.7.1.170
  1,6-anhydro-N-acetyl-beta-muramate + ATP + H2O = N-acetyl-D-muramate 6-phosphate + ADP + H(+) [RHEA:24952]
  Function: Catalyzes the specific phosphorylation of 1,6-anhydro-N-acetylmuramic acid (anhMurNAc) with the simultaneous cleavage of the 1,6-anhydro ring, generating MurNAc-6-P. Is required for the utilization of anhMurNAc either imported from the medium or derived from its own cell wall murein, and thus plays a role in cell wall recycling.
  Evidence for the pathway: by sequence model
